# PLSCR1
Type: protein
Organism: Homo sapiens
Identifier: O15162
Protein name: Phospholipid scramblase 1

Curated causal relations that act on it:
1. PRKCD (Protein kinase C delta type) up-regulates PLSCR1 by phosphorylation at Thr161 (CGPSRPFtLRIIDNM).
  Evidence (PMID 10770950; Homo sapiens): Following the induction of apoptosis, however, phosphorylation of serine residues decreased and it increased on threonine, consistent with the predicted pkc phosphorylation site at thr-161. Transfection of cho cells with scramblase and pkc_, but not scramblase or pkc_ alone, increased scramblase activity
2. SRC (Proto-oncogene tyrosine-protein kinase Src) up-regulates the activity of PLSCR1 by phosphorylation at Tyr74 (PVYNQPVyNQPVGAA), Tyr69 (PVPNQPVyNQPVYNQ).
  Evidence (PMID 12871937; Homo sapiens): Plscr1 is phosphorylated by c-src, within the tandem repeat sequence 68vynqpvynqp77. The EGF-mediated Interaction between PLSCR1 and Shc Requires Phosphorylation of Tyr69 and Tyr74 in PLSCR1
3. ABL1 (Tyrosine-protein kinase ABL1) acts, with unknown effect, on PLSCR1 by phosphorylation at Tyr69 (PVPNQPVyNQPVYNQ), Tyr74 (PVYNQPVyNQPVGAA).
  Evidence (PMID 11390389; Homo sapiens): Our data establish that the Abl SH3 domain binds to the N-terminal proline-rich segment of PLSCR1 and that ABL1 phosphorylates Tyr residues of the PLSCR1 polypeptide, most likely Tyr69 and Tyr74 within the tandem repeat sequence
  Evidence (PMID 11390389; Homo sapiens): C-abl tyrosine kinase binds and phosphorylates phospholipid scramblase 1. Phosphorylation was abolished by mutation of tyr residues tyr(69)/tyr(74) within the tandem repeat sequence (68)vynqpvynqp(77) of plscr1